L-asparagine zwitterion
Type: small molecule
Organism: Homo sapiens
Identifier: CHEBI:58048

Curated causal relations that act on it:
- ASNS (Asparagine synthetase [glutamine-hydrolyzing]) up-regulates the quantity of L-asparagine zwitterion (small molecule) by chemical modification.
  Evidence (PMID 29084849; Homo sapiens): Asparagine synthetase (ASNS) converts aspartate and glutamine to asparagine and glutamate in an ATP-dependent reaction. ASNS is present in most, if not all, mammalian organs, but varies widely in basal expression. Human ASNS activity is highly responsive to cellular stress, primarily by increased transcription from a single gene located on chromosome 7.
- L-aspartate(1-) (small molecule) up-regulates the quantity of L-asparagine zwitterion (small molecule) as its precursor.
  Evidence (PMID 29084849; Homo sapiens): Asparagine synthetase (ASNS) converts aspartate and glutamine to asparagine and glutamate in an ATP-dependent reaction. ASNS is present in most, if not all, mammalian organs, but varies widely in basal expression. Human ASNS activity is highly responsive to cellular stress, primarily by increased transcription from a single gene located on chromosome 7.
- L-glutamine zwitterion (small molecule) up-regulates the quantity of L-asparagine zwitterion (small molecule) as its precursor.
  Evidence (PMID 29084849; Homo sapiens): Asparagine synthetase (ASNS) converts aspartate and glutamine to asparagine and glutamate in an ATP-dependent reaction. ASNS is present in most, if not all, mammalian organs, but varies widely in basal expression. Human ASNS activity is highly responsive to cellular stress, primarily by increased transcription from a single gene located on chromosome 7.
- ASPG (60 kDa lysophospholipase) down-regulates the quantity of L-asparagine zwitterion (small molecule) by chemical modification.
  Evidence (PMID 24657844; Homo sapiens): Recently, we structurally and biochemically characterized the enzyme human L-asparaginase 3 (hASNase3), which possesses L-asparaginase activity and belongs to the N-terminal nucleophile superfamily of enzymes. l-Asparaginases (EC 3.5.1.1; l-asparagine amidohydrolase; l-ASNase2) are enzymes that primarily catalyze the conversion of l-asparagine (l-Asn) to l-aspartic acid (l-Asp) and ammonia, although some of them are able to also hydrolyze l-glutamine (l-Gln) to l-glutamic acid (l-Glu) and ammonia.